# AHR-ARNT
Type: complex
Organism: Homo sapiens
Identifier: SIGNOR-C125
Members: ARNT, AHR

Curated causal relations that act on it:
- SIM1 (Single-minded homolog 1) down-regulates the activity of AHR-ARNT (complex) by binding.
  Evidence (PMID 9020169; in vitro; 2): SIM1 can inhibit AHR·ARNT binding to the XRE and can inhibit expression from an XRE-driven reporter gene indicates that SIM1 may act as negative regulator of transcription as well as a positive regulator. The above inhibitory effects may result from SIM1 competing with AHR for binding to ARNT, although we cannot exclude the possibility that SIM1 may also have other inhibitory effects of AHR·ARNT activity. In a similar fashion, SIM1 may act as a negative regulator of all ARNT-dependent genes.
- kaempferol (chemical) down-regulates the activity of AHR-ARNT (complex) by chemical inhibition.
  Evidence (PMID 17012224): However, kaempferol inhibited the ability of BNF to induce formation of the AHR/ARNT DNA-binding complex at all concentrations tested
- AHR (Aryl hydrocarbon receptor) is a component of AHR-ARNT (complex).
  Evidence (PMID 9020169; in vitro; 2): SIM1 and SIM2, and the mammalian aryl hydrocarbon receptor (AHR) and aryl hydrocarbon receptor nuclear translocator (ARNT) proteins are members of the basic-helix-loop-helix·PAS family of transcription factors. In the yeast two-hybrid system, we demonstrate strong constitutive interaction of ARNT with SIM1 and SIM2 and fully ligand-dependent interaction of ARNT with AHR. SIM1 inhibits binding of the AHR·ARNT dimer to the xenobiotic response element in vitro Introduction of SIM1 into hepatoma cells inhibits transcriptional transactivation by the endogenous AHR·ARNT dimer.
- ARNT (Aryl hydrocarbon receptor nuclear translocator) is a component of AHR-ARNT (complex).
  Evidence (PMID 9020169; in vitro; 2): SIM1 and SIM2, and the mammalian aryl hydrocarbon receptor (AHR) and aryl hydrocarbon receptor nuclear translocator (ARNT) proteins are members of the basic-helix-loop-helix·PAS family of transcription factors. In the yeast two-hybrid system, we demonstrate strong constitutive interaction of ARNT with SIM1 and SIM2 and fully ligand-dependent interaction of ARNT with AHR. SIM1 inhibits binding of the AHR·ARNT dimer to the xenobiotic response element in vitro Introduction of SIM1 into hepatoma cells inhibits transcriptional transactivation by the endogenous AHR·ARNT dimer.